Secondary amine
KEGG compound C02324

Properties
- Formula: NHR2

Cross-references
- PubChem: 5376
- ChEBI: 32863
